PDE2 (SGD:S000005887)
Organism: Saccharomyces cerevisiae S288C
Type: Gene Ontology causal activity model

Annotated activities:
- PDE2 has 3',5'-cyclic-AMP phosphodiesterase activity [PMID 3025832]
- PDE2 has zinc ion binding [PMID 30358795]
Other statements:
- PDE2 (located in cytoplasm) [PMID 14562095]
- PDE2 (located in nucleus) [PMID 14562095]